Pathway figure: Different modalities of cell death
Paper: Colorectal carcinogenesis: Insights into the cell death and signal transduction pathways: A review. Ashok kumar Pandurangan, et al. World J Gastrointest Oncol. 2018 Sep 15;10(9):244-259. PMC6147765, F3
Possible Homo sapiens genes, matched automatically to the figure's text: CASP3, CDH1, RHO, FADD, FAS, ATG7, ATG10, ATG12, ATG5, ATG3, IL18, GPX4

Caption: Different modalities of cell death. Unpredictable perturbations in the extracellular or intracellular microenvironments of a cell can activate several signal transduction cascades that ultimately lead to various forms of cell death. Type I cell death apoptosis: the extrinsic pathway of apoptosis is mediated by Fas-associated death domain protein (FADD). Caspase 8, in turn, triggers caspase 3 and 7, which then activates caspase 9. Both intrinsic and mitochondrial pathways of apoptosis are mediated through the inhibition of anti-apoptotic Bcl2, which in turn activates Bax/Bak and induces release of cytochrome c from the mitochondria. The activation of caspase 9 in the apoptosome induces apoptotic cell death. Type II cell death autophagy: autophagy is an active lysosomal degradative flux, which can be divided into three distinct types; macroautophagy, microautophagy and chaperone-mediated autophagy. Macroautophagy involves four different steps: initiation, autophagosome nucleation, phagosome expansion and completion, and autolysosome docking. The tightly-regulated autophagy machinery is mediated through several autophagy-related (Atg) molecules. Regulated necrosis/necroptosis: regulated necrosis is mediated through the interaction of receptor interacting protein 1 (RIP1) with RIP3 upon caspase 8 inhibition. RIP3 and mixed-lineage kinase domain-like (MLKL) are phosphorylated and assembled into complex IIb, which is then translocated to the plasma membrane to mediate membrane permeabilization. Ferroptosis: this regulated form of cell death is driven by the loss of glutathione peroxidase 4 (GPX4) activity, a lipid repair enzyme, followed by the accumulation of lipid hydroperoxides. Autosis: a plasma membrane Na+/K+-dependent autophagy form of cell death. Entosis: internalized cells undergo entotic cell death through the formation of entotic vacuoles, which is mediated by autophagy proteins like Vps34, etc. Pyroptosis: a caspase-dependent cell death mechanism that is an intermediary variation of apoptosis and necrosis. Caspase 1 is activated by the NLRP3 inflammasome, which activates the inflammatory cytokines interleukin 1β and interleukin 18, which in turn mediate the lytic cycle.
